Organism: Homo sapiens

Regulation collected from pathway and interaction resources:
GLS2+SLC17A6 complex acts on [this gene product] [CellChatDB, CellPhoneDB; PMID 14612154, 24155668]
GLS2+SLC17A7 complex acts on [this gene product] [CellChatDB, CellPhoneDB; PMID 14612154, 24155668]
GLS2+SLC17A8 complex acts on [this gene product] [CellChatDB, CellPhoneDB; PMID 14612154, 24155668]
GLS2+SLC1A1 complex acts on [this gene product] [CellChatDB, CellPhoneDB; PMID 14612154, 24155668]
GLS2+SLC1A2 complex acts on [this gene product] [CellChatDB, CellPhoneDB; PMID 14612154, 24155668]
GLS2+SLC1A3 complex acts on [this gene product] [CellChatDB, CellPhoneDB; PMID 14612154, 24155668]
GLS2+SLC1A6 complex acts on [this gene product] [CellChatDB, CellPhoneDB; PMID 14612154, 24155668]
GLS2+SLC1A7 complex acts on [this gene product] [CellChatDB, CellPhoneDB; PMID 14612154, 24155668]
GLS+SLC17A6 complex acts on [this gene product] [CellChatDB, CellPhoneDB; PMID 14612154, 24155668]
GLS+SLC17A7 complex acts on [this gene product] [CellChatDB, CellPhoneDB; PMID 14612154, 24155668]
GLS+SLC17A8 complex acts on [this gene product] [CellChatDB, CellPhoneDB; PMID 14612154, 24155668]
GLS+SLC1A1 complex acts on [this gene product] [CellChatDB, CellPhoneDB; PMID 14612154, 24155668]
GLS+SLC1A2 complex acts on [this gene product] [CellChatDB, CellPhoneDB; PMID 14612154, 24155668]
GLS+SLC1A3 complex acts on [this gene product] [CellChatDB, CellPhoneDB; PMID 14612154, 24155668]
GLS+SLC1A6 complex acts on [this gene product] [CellChatDB, CellPhoneDB; PMID 14612154, 24155668]
GLS+SLC1A7 complex acts on [this gene product] [CellChatDB, CellPhoneDB; PMID 14612154, 24155668]
33032 acts on [this gene product] [Guide2Pharma; PMID 10443583]
68841 acts on [this gene product] [Guide2Pharma; PMID 9144651]

Intercellular roles and location: cell surface, extracellular, intracellular, plasma membrane, plasma membrane transmembrane, receptor, transmembrane

Target: GRM6
Identifier: O15303
Protein name: Metabotropic glutamate receptor 6